Koduru2022 - Lactococcus lactis subsp. cremoris MG1363 (BioModels MODEL2210190011): Other amino acid metabolism
Organism: Lactococcus lactis
6 reactions and 5 genes.

1. alanine racemase (ALAR), EC 5.1.1.1
   L_Alanine <=> D-Alanine  (cytosol)
   Genes: COBRAProtein66

2. D alanine D alanine ligase reversible (ALAALAr), EC 6.3.2.4
   2 D-Alanine + ATP <=> ADP + D Alanyl D alanine + H + Phosphate  (cytosol)
   Genes: COBRAProtein65

3. D-alanine-D-lactate ligase (reversible) (ALALAC), EC 6.1.2.1
   D-Alanine + ATP + D-Lactate <=> ADP + D-Alanyl-D-lactate + Phosphate  (cytosol)
   Genes: COBRAProtein65

4. glutamate racemase (GLUR), EC 5.1.1.3
   D-Glutamate <=> L_Glutamate  (cytosol)
   Genes: COBRAProtein270

5. UDP N acetylmuramoyl L alanine synthetase (UAMAS), EC 6.3.2.8
   L_Alanine + ATP + UDP N acetylmuramate => ADP + H + Phosphate + UDP N acetylmuramoyl L alanine  (cytosol)
   Genes: COBRAProtein546

6. UDP N acetylmuramoyl L alanyl D glutamate synthetase (UAMAGS), EC 6.3.2.9
   ATP + D-Glutamate + UDP N acetylmuramoyl L alanine => ADP + H + Phosphate + UDP N acetylmuramoyl L alanyl D glutamate  (cytosol)
   Genes: COBRAProtein545